PSMD14: pathway-derived functional interactions
Reactome functional interaction network. Organism: Homo sapiens.

PSMD14 acts on [catalysis] AMER1, ANAPC1, ANAPC10, ANAPC11, ANAPC15, ANAPC16, ANAPC2, ANAPC4, ANAPC5, ANAPC7, APC, APOBEC3G, AURKA, AURKB, AXIN1, AXIN2, BIRC2, BIRC3, BTRC, BUB1B, BUB3, CCDC22, CCND1, CCNE1, CCNE2, CD4, CD40, CD40LG, CDC16, CDC20, CDC23, CDC25A, CDC26, CDC27, CDC6, CDK1, CDK2, CDKN1A, CDKN1B, CFTR, CKS1B, COMMD1, COP1, CRY1, CRY2, CSNK1A1, CTNNB1, CUL1, CUL2, CUL3, CUL5, DVL1, DVL2, DVL3, EGLN1, EGLN3, ELOB, ELOC, EPAS1, FBXL7, FBXO5, FZR1, GLI1, GLI2, GLI3, GMNN, GSK3B, GTSE1, HECW1, HIF1A, HIF3A, HIVEP3, HNRNPD, ITCH, KLHL12, LIMD1, LTA, LTB, LTBR, MAD2L1, MAP3K14, MAPK6, NF1, NFE2L2, NFKB1, NFKB2, NFKBIA, NFKBIB, NFKBIE, NOTCH4, NUMB, OAZ1, OAZ2, OAZ3, ODC1, ORC1, PAK2, PER1, PER2, PLK1, PRICKLE1, PTEN, PTTG1, RB1, RBX1, REL, RELA, RELB, RNF146, ROBO3, RPS27A, RUNX2, RUNX3, SHH, SKP1, SKP2, SMURF2, SPOP, SPRED1, SUFU, TNF, TNFRSF11A, TNFRSF12A, TNFRSF13C, TNFRSF1B, TNFSF11, TNFSF12, TNFSF13B, TNFSF14, TNKS, TNKS2, TP53, TP73, TRAF2, TRAF3, UBA52, UBB, UBC, UBE2C, UBE2D1, UBE2E1, UBE2S, UBXN7, VHL, WWP1, ZSWIM8.
PSMD14 is functionally linked, without direction, to [same complex, same reaction, shared input] PSMD4.
PSMD14 is functionally linked, without direction, to [same complex, same reaction] HEL-S-275, RPN2.
PSMD14 is functionally linked, without direction, to [same complex, shared input] ADRM1, NEDD8, NUB1, PAAF1, PSMA1, PSMA2, PSMA3, PSMA4, PSMA5, PSMA6, PSMA7, PSMA8, PSMB1, PSMB2, PSMB3, PSMB4, PSMB5, PSMB6, PSMB7, PSMC1, PSMC2, PSMC3, PSMC4, PSMC5, PSMC6, PSMD1, PSMD10, PSMD11, PSMD12, PSMD13, PSMD2, PSMD3, PSMD5, PSMD6, PSMD7, PSMD8, PSME4, RIPPLY2, SEM1, TBX6, UBD, UCHL5, USP14.